MNXR203283: reaction in the MetaNetX namespace

Reaction: S-adenosyl-L-homocysteine (MNXM1102167) + 3-hydroxy-4,5-dimethoxyphenethylamine (MNXM1411831) + H(+) (MNXM1) = 3,4-dihydroxy-5-methoxyphenethylamine (MNXM1174790) + S-adenosyl-L-methionine (MNXM1363767)
Mass and charge balanced.

The same reaction in each source database:
- Rhea 81051: 3,4-dihydroxy-5-methoxyphenethylamine + S-adenosyl-L-methionine = 3-hydroxy-4,5-dimethoxyphenethylamine + S-adenosyl-L-homocysteine + H(+)
